Curated chemical-gene interactions, Comparative Toxicogenomics Database
Organism: Mus musculus

The compound results in increased expression of mRNA:
- Cyp2b10, Cyp2b9 (PMID 7771797)

The compound results in decreased expression of mRNA:
- Cyp2b10 (PMID 11075820)

The compound results in decreased activity of protein:
- Nr1i3 (PMID 11075820)

The compound results in increased activity of protein:
- Stat5b (PMID 28973534)

Interactions in context:
- AKR1D1 protein alternative form results in increased reduction of the compound (PMID 30928400)
- [AKR1D1 protein alternative form results in increased reduction of the compound] which results in increased chemical synthesis of androstane-3,17-dione (PMID 30928400)
- [AKR1D1 protein alternative form results in increased reduction of the compound] which results in increased chemical synthesis of Etiocholanolone (PMID 30928400)
- AKR1D1 protein results in increased reduction of the compound (PMID 30928400)
- [AKR1D1 protein results in increased reduction of the compound] which results in increased chemical synthesis of androstane-3,17-dione (PMID 30928400)
- [AKR1D1 protein results in increased reduction of the compound] which results in increased chemical synthesis of Etiocholanolone (PMID 30928400)
- the compound binds to and results in increased activity of AR protein (PMID 28973534)
- CYP17A1 protein affects the chemical synthesis of the compound (PMID 15555913)
- HSD17B12 protein results in increased metabolism of the compound (PMID 17641292)
- MAMLD1 affects the abundance of the compound (PMID 21559465)
- 1,4-bis(2-(3,5-dichloropyridyloxy))benzene inhibits the reaction [the compound inhibits the reaction [NR1I3 protein binds to NCOA1 protein]] (PMID 18692084)
- the compound inhibits the reaction [NR1I3 protein binds to NCOA1 protein] (PMID 18692084)
- isopimpinellin inhibits the reaction [the compound inhibits the reaction [NR1I3 protein binds to NCOA1 protein]] (PMID 18692084)
- the compound binds to and affects the activity of NR1I2 protein (PMID 33049310)
- 1,4-bis(2-(3,5-dichloropyridyloxy))benzene inhibits the reaction [the compound results in decreased activity of NR1I3 protein] (PMID 18692084)
- isopimpinellin inhibits the reaction [the compound results in decreased activity of NR1I3 protein] (PMID 18692084)
- the compound binds to and results in decreased activity of PPARG protein (PMID 33049310)

Effects on cell and tissue processes:
- [PRKAR1A gene mutant form results in increased activation of protein kinase A activity] which results in increased secretion of the compound, in Plasma (PMID 29367455)
- [Equol affects androgen metabolic process] which results in decreased abundance of the compound, in Ovarian Follicle (PMID 26876617)
- [Iodoacetic Acid results in decreased androstenedione secretion] which results in decreased secretion of the compound, in Ovarian Follicle (PMID 31693920)
- [[monoethyl phthalate co-treated with mono-(2-ethylhexyl)phthalate co-treated with mono-isobutyl phthalate co-treated with monoisononylphthalate co-treated with mono-benzyl phthalate] results in increased androstenedione secretion] which results in increased secretion of the compound, in Ovarian Follicle (PMID 31884101)
- [mono-(2-ethylhexyl)phthalate affects hormone secretion] which results in decreased secretion of the compound, in Follicular Fluid (PMID 25810477)
- [[Benzo(a)pyrene co-treated with 4-(N-methyl-N-nitrosamino)-1-(3-pyridyl)-1-butanone] affects metabolic process] which affects the abundance of the compound, in Feces (PMID 33939976)
- [titanium dioxide results in increased positive regulation of androstenedione secretion] which results in increased secretion of the compound, in Ovarian Follicle (PMID 39661493)
- [8-Bromo Cyclic Adenosine Monophosphate results in increased positive regulation of steroid biosynthetic process] which results in increased chemical synthesis of the compound, in Leydig Cells, Cell Line (PMID 29560447)
- [Colforsin results in increased positive regulation of steroid biosynthetic process] which results in increased chemical synthesis of the compound, in Leydig Cells, Cell Line (PMID 29560447)
- [Iodoacetic Acid affects steroid hormone secretion] which results in decreased secretion of the compound, in Ovarian Follicle (PMID 31693920)
- [[monoethyl phthalate co-treated with mono-(2-ethylhexyl)phthalate co-treated with mono-isobutyl phthalate co-treated with monoisononylphthalate co-treated with mono-benzyl phthalate] affects steroid hormone secretion] which results in increased secretion of the compound, in Ovarian Follicle (PMID 31884101)
- [Dextran Sulfate affects steroid metabolic process] which results in decreased abundance of the compound, in Testis (PMID 35093514)

Compound: Androstenedione (MeSH D000735)
